IMP biosynthesis via de novo pathway in Campylobacter concisus (strain 13826)

Class: Purine metabolism

Sub-pathway: 5-amino-1-(5-phospho-D-ribosyl)imidazole from N(2)-formyl-N(1)-(5-phospho-D-ribosyl)glycinamide
Step 1 of 2: Phosphoribosylformylglycinamidine synthase subunit PurL, gene purL (Ccon26_07770), UniProt A8Z6J5, EC 6.3.5.3
  N(2)-formyl-N(1)-(5-phospho-beta-D-ribosyl)glycinamide + L-glutamine + ATP + H2O = 2-formamido-N(1)-(5-O-phospho-beta-D-ribosyl)acetamidine + L-glutamate + ADP + phosphate + H(+) [RHEA:17129]
  Location: Cytoplasm
  Evidence for the pathway: by sequence model

Sub-pathway: 5-amino-1-(5-phospho-D-ribosyl)imidazole-4-carboxamide from 5-amino-1-(5-phospho-D-ribosyl)imidazole-4-carboxylate
Step 1 of 2: Phosphoribosylaminoimidazole-succinocarboxamide synthase, gene purC (Ccon26_08750), UniProt A7ZD85, EC 6.3.2.6
  5-amino-1-(5-phospho-D-ribosyl)imidazole-4-carboxylate + L-aspartate + ATP = (2S)-2-[5-amino-1-(5-phospho-beta-D-ribosyl)imidazole-4-carboxamido]succinate + ADP + phosphate + 2 H(+) [RHEA:22628]
  Evidence for the pathway: by sequence model

Sub-pathway: 5-formamido-1-(5-phospho-D-ribosyl)imidazole-4-carboxamide from 5-amino-1-(5-phospho-D-ribosyl)imidazole-4-carboxamide (10-formyl THF route)
Step 1 of 1: Bifunctional purine biosynthesis protein PurH, gene purH (Ccon26_07810), UniProt A7ZCZ7, EC 2.1.2.3, 3.5.4.10
  (6R)-10-formyltetrahydrofolate + 5-amino-1-(5-phospho-beta-D-ribosyl)imidazole-4-carboxamide = 5-formamido-1-(5-phospho-D-ribosyl)imidazole-4-carboxamide + (6S)-5,6,7,8-tetrahydrofolate [RHEA:22192]
  IMP + H2O = 5-formamido-1-(5-phospho-D-ribosyl)imidazole-4-carboxamide [RHEA:18445]
  Evidence for the pathway: by sequence model

Sub-pathway: IMP from 5-formamido-1-(5-phospho-D-ribosyl)imidazole-4-carboxamide
Step 1 of 1: Bifunctional purine biosynthesis protein PurH, gene purH (Ccon26_07810), UniProt A7ZCZ7, EC 2.1.2.3, 3.5.4.10
  (6R)-10-formyltetrahydrofolate + 5-amino-1-(5-phospho-beta-D-ribosyl)imidazole-4-carboxamide = 5-formamido-1-(5-phospho-D-ribosyl)imidazole-4-carboxamide + (6S)-5,6,7,8-tetrahydrofolate [RHEA:22192]
  IMP + H2O = 5-formamido-1-(5-phospho-D-ribosyl)imidazole-4-carboxamide [RHEA:18445]
  Evidence for the pathway: by sequence model
